Pathway figure: Catechol branch of the Beta-ketoadipate pathway of Acinetobacter sp
Paper: Mutations in catB, the Gene Encoding Muconate Cycloisomerase, Activate Transcription of the Distal ben Genes and Contribute to  a Complex Regulatory Circuit in Acinetobacter sp. Strain ADP1. Nathaniel J. Cosper, et al. J Bacteriol. 2000 Dec;182(24):7044-7052. PMC94832, F1
Automatic matches of the figure's words to Homo sapiens gene names (unchecked): TYRP1, CISH

Caption: Catechol branch of the β-ketoadipate pathway of Acinetobacter sp. strain ADP1. The compounds and genes relevant to these studies are in boldface and italicized, respectively. Rectangles indicate the catA- and catB-encoded enzymes that produce and consume cis,cis-muconate, respectively. CoA, coenzyme A.
